Pathway figure: Epigenetic regulation of peroxisome proliferator-activated receptorA (PPARA) in fatty acid oxidation (FAO) genes (A–C) and PPARA signaling to the FAO metabolome (D)
Paper: Metabolic reprogramming via PPARα signaling in cardiac hypertrophy and failure: From metabolomics to epigenetics. Junco Shibayama Warren, et al. Am J Physiol Heart Circ Physiol. 2017 Sep 1;313(3):H584-H596. PMC6425516, F1
Candidate Homo sapiens genes, from OCR of the figure and alias matching: RXRA, CD36, DR1, SIRT1, CA1

Caption: Schematic representation of epigenetic regulation of peroxisome proliferator-activated receptor-α (PPARα) in fatty acid oxidation (FAO) genes (A–C) and PPARα signaling to the FAO metabolome (D). A: PPARα heterodimerizes with retinoid X receptor-α (RXRα) and binds to the specific region of DNA sequence known as the peroxisome proliferator receptor response element (PPRE)/direct repeat 1 (DR1) located in the promoters of PPARα target genes, which leads to initiation of transcription by recruiting RNA polymerase II (RNA POL II) and other transcription factors. Thus, PPARα positively regulates expression of FAO genes throughout the pathway. B: during pressure overload (PO), PPARα also interacts with sirtuin 1 (Sirt1), which is a class III histone deacetylase (HDAC). PPARα recruits Sirt1 to the promoter regions of a subset of PPARα target genes that contain an “imperfect” PPRE/DR1, leading to transcriptional repression, presumably through deacetylation of histones. It is hypothesized that PPARα also interacts with other epigenetic modulators, which possibly affect the methylation (Me) and acetylation (Ac) of histones surrounding the PPARα-binding region. (“Me” in pink, associated with gene activation, e.g., H3K4; Me in gray, associated with gene repression, e.g., H3K9). C: promoters of genes that are upregulated by PPARα principally harbor the “perfect” PPRE/DR1, which contains the consensus sequence of two typical hexads with no more than one nucleotide mismatch (yellow). In contrast, the imperfect PPRE/DR1 contains one typical hexad and one nonconserved (atypical) hexad [red, bottom left, modified from Oka et al. ()] and is found in genes involved in β-oxidation, the tricarboxylic acid (TCA) cycle, and the electron transport chain (ETC) in the FAO downstream pathway. Thus, the PPARα-Sirt1 complex preferentially targets the FAO downstream pathway in the diseased heart, and the unique DNA sequences of PPREs allow PPARα to differentially regulate its target genes during PO. D: epigenetic modifications regulated by PPARα ultimately determine the metabolic phenotype of the diseased heart, which includes the FAO metabolome (i.e., free fatty acids, fatty acyl-CoA, carnitine, acylcarnitines, acetyl-CoA), fatty acid (FA) storage (triglycerides), and the redox status (cellular levels of NAD+, NADH, and FADH2). Free fatty acids are byproducts of lipolysis from triglycerides and are the ligands of PPARα. The altered myocardial contents of fatty acids and carnitine/acylcarnitine species (bold) are the signature of the metabolomic phenotype of the failing heart. OCTN2, organic cation/carnitine transporter 2; FABP, fatty acid-binding protein; FACS, fatty acyl-CoA synthetase; MCAD, medium-chain acyl-CoA dehydrogenase; PPi, inorganic pyrophosphate.
